# HEXB, hexosaminidase B (beta polypeptide) (Homo sapiens)

Lipid-related gene in the LIPID MAPS Proteome Database (LMP000083). Gene ID 3074. UniProt P07686.

Synonyms: ENC-1AS; HEL-248
Map Location: 5q13
EC Number: 3.2.1.52
Summary: Hexosaminidase B is the beta subunit of the lysosomal enzyme beta-hexosaminidase that, together with the cofactor GM2 activator protein, catalyzes the degradation of the ganglioside GM2, and other molecules containing terminal N-acetyl hexosamines. Beta-hexosaminidase is composed of two subunits, alpha and beta, which are encoded by separate genes. Both beta-hexosaminidase alpha and beta subunits are members of family 20 of glycosyl hydrolases. Mutations in the alpha or beta subunit genes lead to an accumulation of GM2 ganglioside in neurons and neurodegenerative disorders termed the GM2 gangliosidoses. Beta subunit gene mutations lead to Sandhoff disease (GM2-gangliosidosis type II). Alternatively spliced transcript variants encoding different isoforms have been found for this gene. [provided by RefSeq, May 2014]
Catalytic Activity: Hydrolysis of terminal non-reducing N-acetyl- D-hexosamine residues in N-acetyl-beta-D-hexosaminides.
Disease: GM2-gangliosidosis 2 (GM2G2) [MIM
Function: Responsible for the degradation of GM2 gangliosides, and a variety of other molecules containing terminal N-acetyl hexosamines, in the brain and other tissues.
Ptm: N-linked glycans at Asn-142 and Asn-190 consist of Man(3)- GlcNAc(2) and Man(5 to 7)-GlcNAc(2), respectively. {ECO
Ptm: The beta-A and beta-B chains are produced by proteolytic processing of the precursor beta chain.
Similarity: Belongs to the glycosyl hydrolase 20 family.
Subcellular Location: Lysosome.
Subunit: There are 3 forms of beta-hexosaminidase: hexosaminidase A is a trimer composed of one subunit alpha, one subunit beta chain A and one subunit beta chain B; hexosaminidase B is a tetramer of two subunit beta chains A and two subunit beta chains B; hexosaminidase S is a homodimer of two alpha subunits. The two beta chains are derived from the cleavage of the beta subunit.
KEGG pathways: Lysosome
Reactome pathways: CS/DS degradation; Hyaluronan uptake and degradation; Keratan sulfate degradation
GO function: beta-N-acetylhexosaminidase activity (TAS); protein heterodimerization activity (IDA); protein homodimerization activity (IDA)
GO process: astrocyte cell migration (IEA); carbohydrate metabolic process (TAS); cell death (IEA); cellular calcium ion homeostasis (IEA); cellular protein metabolic process (IEA); chondroitin sulfate catabolic process (TAS); chondroitin sulfate metabolic process (TAS); ganglioside catabolic process (IEA); glycosaminoglycan metabolic process (TAS); glycosphingolipid metabolic process (TAS); hyaluronan catabolic process (TAS); hyaluronan metabolic process (TAS); keratan sulfate catabolic process (TAS); keratan sulfate metabolic process (TAS); lipid storage (IEA); locomotory behavior (IEA); lysosome organization (IEA); male courtship behavior (IEA); myelination (IEA); neuromuscular process controlling balance (IEA); oligosaccharide catabolic process (IEA); oogenesis (IEA); penetration of zona pellucida (IEA); phospholipid biosynthetic process (IEA); positive regulation of transcription from RNA polymerase II promoter (IEA); regulation of cell shape (IEA); sensory perception of sound (IEA); skeletal system development (IEA); small molecule metabolic process (TAS); sphingolipid metabolic process (TAS)
GO component: acrosomal vesicle (IEA); extracellular vesicular exosome (IDA); lysosomal lumen (TAS); membrane (IDA)
Domains: Beta-hexosaminidase, eukaryotic type, N-terminal; Beta_hexosaminidase_sua/sub; Chitobiase/beta-hexosaminidase domain 2-like; Glycoside hydrolase family 20, catalytic core; Glycoside hydrolase superfamily; Glycoside hydrolase, catalytic domain